Edetic Acid
Sus scrofa, Comparative Toxicogenomics Database, MeSH D004492

Edetic Acid results in decreased activity of protein:
- LTA4H (PMID 21670530)

Interactions in context:
- Edetic Acid promotes the reaction [1,10-phenanthroline results in decreased activity of ANPEP protein] (PMID 17109655)
